Overcoming Temozolomide Resistance in Glioblastoma via Enhanced NAD+ Bioavailability and Inhibition of Poly-ADP-Ribose Glycohydrolase
Overcoming Temozolomide Resistance in Glioblastoma via Enhanced NAD+ Bioavailability and Inhibition of Poly-ADP-Ribose Glycohydrolase. Jianfeng Li, et al. Cancers (Basel). 2022 Aug;14(15):3572. PMC9331395, F6

Proposed model of TMZ resistance mechanisms that can be overcome by co-treatment with NRH and PARGi. (A) TMZ generates multiple DNA lesions, including O6-methylguanine (O6-MeG, ~9%), N7-methylguanine (N7-MeG, >70%), and N3-methyladenine (N3-MeA, ~10%); (B) The O6-MeG DNA lesion can be directly repaired by MGMT leading to TMZ resistance. If the O6-MeG/T mis-pair is acted upon by proteins of the MMR pathway, this leads to cell death. However, when the MMR pathway is defective, due to loss of expression or mutations in genes of the MMR pathway, then the O6-MeG/T mis-pair is tolerated and leads to TMZ resistance. Finally, the N7-MeG or N3-MeA DNA lesions are repaired by proteins of the BER pathway; (C) (i) TMZ induces PARP1/PARP2 activation, inducing the synthesis of PAR; (ii) NRH increases NAD+, which enhances PARP1/PARP2 activation and promotes an increase in PAR formation; (iii) Inhibition of PARG blocks degradation of PAR; (iv) Co-treatment of TMZ, NRH, and PARGi results in the hyperaccumulation of PAR, trapping DNA repair factors and leading to an increase in unrepaired DNA damage, a decrease in cell survival signaling, and an increase in cell death signaling.

Possible Homo sapiens genes, matched automatically to the figure's text: MSH2, MSH6, MLH1, PMS2, PARP1, PARP2, PARG, MGMT, XRCC1
